Pathway: L-leucine biosynthesis
Organism: Humulus lupulus (European hop)

Class: Amino-acid biosynthesis

Sub-pathway: L-leucine from 3-methyl-2-oxobutanoate
Step 4 of 4: Branched-chain amino acid aminotransferase 1, mitochondrial, gene BCAT1, UniProt K7QKH1, EC 2.6.1.42
  L-isoleucine + 2-oxoglutarate = (S)-3-methyl-2-oxopentanoate + L-glutamate [RHEA:24801] PMID:23347725
  L-leucine + 2-oxoglutarate = 4-methyl-2-oxopentanoate + L-glutamate [RHEA:18321] PMID:23347725
  L-valine + 2-oxoglutarate = 3-methyl-2-oxobutanoate + L-glutamate [RHEA:24813] PMID:23347725
  Cofactors: pyridoxal 5'-phosphate
  Location: Mitochondrion
  Evidence for the pathway: curator inference
Step 4 of 4: Branched-chain amino acid aminotransferase 2, chloroplastic, gene BCAT2, UniProt K7QHS5, EC 2.6.1.42
  L-isoleucine + 2-oxoglutarate = (S)-3-methyl-2-oxopentanoate + L-glutamate [RHEA:24801] PMID:23347725
  L-leucine + 2-oxoglutarate = 4-methyl-2-oxopentanoate + L-glutamate [RHEA:18321] PMID:23347725
  L-valine + 2-oxoglutarate = 3-methyl-2-oxobutanoate + L-glutamate [RHEA:24813] PMID:23347725
  Cofactors: pyridoxal 5'-phosphate
  Location: Plastid, chloroplast
  Function: Converts 2-oxo acids to branched-chain amino acids. Shows no kinetic preferences corresponding to anabolic or catabolic functions, but likely involved in BCAA biosynthesis.
  Evidence for the pathway: curator inference
